Modes of electron transfer to pMMO in iMsOB3b model developed in this study
Genome-Scale Metabolic Model Reconstruction and in Silico Investigations of Methane Metabolism in Methylosinus trichosporium OB3b. Sanzhar Naizabekov, et al. Microorganisms. 2020 Mar;8(3):437. PMC7144005, Figure 1

Modes of electron transfer to pMMO in iMsOB3b model developed in this study. The dotted lines represent possible electron flow in 3 different modes of electron transfer. The green dotted lines refer to electron flow in redox-arm mode. The blue dotted lines refer to electron flow in uphill electron transfer mode. The red dotted lines represent electron flow during direct coupling mode. pMMO refers to particulate methane monooxygenase, q refers to ubiquinone, cytC refers to cytochrome C, NADH11 refers to ubiquinone oxidoreductase, UQCYOR_2p refers to ubiquinol-cytochrome-c reductase, CYO_2p refers to cytochrome C oxidase, H4MTP refers to tetrahydromethanopterin pathway.
